A compound

Properties:
  Formula: C21H26F2O6
  Exact mass: 412.1697
  Mol weight: 412.42

This compound is Fluocinolone.
KEGG compound C07006

Cross-references:
  CAS: 807-38-5
  PubChem: 9219
  ChEBI: 5108
  J-GLOBAL: J17.083F
